Pathway: IMP biosynthesis via de novo pathway
Organism: Salmonella typhi

Class: Purine metabolism

Sub-pathway: 5-amino-1-(5-phospho-D-ribosyl)imidazole-4-carboxamide from 5-amino-1-(5-phospho-D-ribosyl)imidazole-4-carboxylate
Step 1 of 2: Phosphoribosylaminoimidazole-succinocarboxamide synthase, gene purC (STY2725), UniProt P65890, EC 6.3.2.6
  5-amino-1-(5-phospho-D-ribosyl)imidazole-4-carboxylate + L-aspartate + ATP = (2S)-2-[5-amino-1-(5-phospho-beta-D-ribosyl)imidazole-4-carboxamido]succinate + ADP + phosphate + 2 H(+) [RHEA:22628]
  Evidence for the pathway: by sequence model

Sub-pathway: 5-formamido-1-(5-phospho-D-ribosyl)imidazole-4-carboxamide from 5-amino-1-(5-phospho-D-ribosyl)imidazole-4-carboxamide (10-formyl THF route)
Step 1 of 1: Bifunctional purine biosynthesis protein PurH, gene purH (STY3709), UniProt Q8Z335, EC 2.1.2.3, 3.5.4.10
  (6R)-10-formyltetrahydrofolate + 5-amino-1-(5-phospho-beta-D-ribosyl)imidazole-4-carboxamide = 5-formamido-1-(5-phospho-D-ribosyl)imidazole-4-carboxamide + (6S)-5,6,7,8-tetrahydrofolate [RHEA:22192]
  IMP + H2O = 5-formamido-1-(5-phospho-D-ribosyl)imidazole-4-carboxamide [RHEA:18445]
  Evidence for the pathway: by sequence model

Sub-pathway: IMP from 5-formamido-1-(5-phospho-D-ribosyl)imidazole-4-carboxamide
Step 1 of 1: Bifunctional purine biosynthesis protein PurH, gene purH (STY3709), UniProt Q8Z335, EC 2.1.2.3, 3.5.4.10
  (6R)-10-formyltetrahydrofolate + 5-amino-1-(5-phospho-beta-D-ribosyl)imidazole-4-carboxamide = 5-formamido-1-(5-phospho-D-ribosyl)imidazole-4-carboxamide + (6S)-5,6,7,8-tetrahydrofolate [RHEA:22192]
  IMP + H2O = 5-formamido-1-(5-phospho-D-ribosyl)imidazole-4-carboxamide [RHEA:18445]
  Evidence for the pathway: by sequence model

Sub-pathway: N(1)-(5-phospho-D-ribosyl)glycinamide from 5-phospho-alpha-D-ribose 1-diphosphate
Step 2 of 2: Phosphoribosylamine--glycine ligase, gene purD (STY3710), UniProt Q8Z334, EC 6.3.4.13
  5-phospho-beta-D-ribosylamine + glycine + ATP = N(1)-(5-phospho-beta-D-ribosyl)glycinamide + ADP + phosphate + H(+) [RHEA:17453]
  Cofactors: Mg(2+), Mn(2+)
  Evidence for the pathway: by sequence model

Sub-pathway: N(2)-formyl-N(1)-(5-phospho-D-ribosyl)glycinamide from N(1)-(5-phospho-D-ribosyl)glycinamide (formate route)
Step 1 of 1: Formate-dependent phosphoribosylglycinamide formyltransferase, gene purT (STY2089), UniProt Q8Z5X3, EC 6.3.1.21
  N(1)-(5-phospho-beta-D-ribosyl)glycinamide + formate + ATP => N(2)-formyl-N(1)-(5-phospho-beta-D-ribosyl)glycinamide + ADP + phosphate + H(+) [RHEA:24829]
  Function: Involved in the de novo purine biosynthesis. Catalyzes the transfer of formate to 5-phospho-ribosyl-glycinamide (GAR), producing 5-phospho-ribosyl-N-formylglycinamide (FGAR). Formate is provided by PurU via hydrolysis of 10-formyl-tetrahydrofolate.
  Evidence for the pathway: by sequence model

Sub-pathway: 5-amino-1-(5-phospho-D-ribosyl)imidazole from N(2)-formyl-N(1)-(5-phospho-D-ribosyl)glycinamide
Step 1 of 2: Phosphoribosylformylglycinamidine synthase, gene purL (STY2812), UniProt Q8Z4L6, EC 6.3.5.3
  N(2)-formyl-N(1)-(5-phospho-beta-D-ribosyl)glycinamide + L-glutamine + ATP + H2O = 2-formamido-N(1)-(5-O-phospho-beta-D-ribosyl)acetamidine + L-glutamate + ADP + phosphate + H(+) [RHEA:17129]
  Location: Cytoplasm
  Function: Phosphoribosylformylglycinamidine synthase involved in the purines biosynthetic pathway. Catalyzes the ATP-dependent conversion of formylglycinamide ribonucleotide (FGAR) and glutamine to yield formylglycinamidine ribonucleotide (FGAM) and glutamate.
  Evidence for the pathway: by sequence model
Step 2 of 2: Phosphoribosylformylglycinamidine cyclo-ligase, gene purM (STY2740), UniProt Q8Z4R2, EC 6.3.3.1
  2-formamido-N(1)-(5-O-phospho-beta-D-ribosyl)acetamidine + ATP = 5-amino-1-(5-phospho-beta-D-ribosyl)imidazole + ADP + phosphate + H(+) [RHEA:23032]
  Location: Cytoplasm
  Evidence for the pathway: by sequence model
